CDV3 (CDV3 homolog (mouse))
Signalling relations curated in SPIKE. Organism: Homo sapiens.

Upstream: ABL1 regulates (effect not stated) CDV3 by phosphorylation. Mice [Colicelli 2010, PMID 20841568] [ 0, PMID 12606058]